isoquercitrin
organism not stated, Comparative Toxicogenomics Database, MeSH C016527

Effects on cell and tissue processes:
- isoquercitrin results in decreased alditol:NADP+ 1-oxidoreductase activity (PMID 25698248)
- isoquercitrin results in decreased alpha-amylase activity (PMID 25698248)
- isoquercitrin results in decreased alpha-glucosidase activity (PMID 25698248)
- isoquercitrin results in decreased detection of oxidative stress (PMID 25698248)
- isoquercitrin inhibits the reaction [jinqi jiantang results in decreased lipase activity] (PMID 25698248)
